Epilepsy, Supplementary Motor
Organism: Homo sapiens
Source: DisGeNet, disease

Members (4):
1. CHRNA4, CHRNB2, KCNT1, SLC4A10